SynGO synapse annotation of Gria2
Organism: Rattus norvegicus
Type: Gene Ontology causal activity model
Rationale: GluR2 detection with immuno EM in presynaptic glutamatergic terminals in neostriatum 8/9/2017 Pim - Gold particles close to AZ but I cannot see of inside AZ. I have left the annotation at 'integral component of presynaptic membrane (GO:0099056)' - Based on the known transmembrane topology of the protein, the "integral component of ... membrane" term was chosen. Experimental description: Nine rats were deeply anaesthetized (700 mg chloral hydrate / kg) and perfused transcardially with 200 mL of PBS, followed by 300 mL of 4% paraformaldehyde and 0.1% glutaraldehyde in 0.1 m phosphate- NaOH buffer, pH 7.4 (PB).
Gene products: Gria2

Annotated activities:
1. activity of Gria2 [PMID 15610164]
   occurs in: presynaptic membrane (part of glutamatergic synapse (part of striatum)) [PMID 15610164]